MNXR172616: reaction in the MetaNetX namespace

Reaction: Rabbit serum albumin (MNXM1100050) + L-kynurenine (MNXM733142) = RSA-Kynurenine-Complex (MNXM1100051)
Not balanced or not checked.
Compounds:
- Rabbit serum albumin (MNXM1100050; sabiorkM:30677)
- L-kynurenine (MNXM733142; chebi:57959), C10H12N2O3, charge 0, SMILES NC1=CC=CC=C1C(=O)C[C@H]([NH3+])C(=O)[O-]
- RSA-Kynurenine-Complex (MNXM1100051; sabiorkM:30678)

The same reaction in each source database:
- SABIO-RK 14792: L-Kynurenine + Rabbit serum albumin = RSA-Kynurenine-Complex
